KRT79
Organism: Homo sapiens
Identifier: Q5XKE5
Protein name: Keratin, type II cytoskeletal 79

Regulation collected from pathway and interaction resources:
1. Binding partners, no direction known: KRT15 [HuRI, IntAct; PMID 25416956, 31515488, 32296183]; KRT27 [HuRI, IntAct; PMID 32296183]; KRT31 [HuRI, IntAct; PMID 25416956, 32296183]; KRT33B [HuRI, IntAct; PMID 25416956, 31515488, 32296183]; KRT38 [HINT, IntAct; PMID 36949045, 25416956, 29892012, 31515488]

Intercellular roles and location: ecm, intracellular